Signed pathway graph from Reactome. Organism: Homo sapiens.

- EIF5 is released or formed from EIF5, 48S complex
- UniProt:Q04637 EIF4G1 is released or formed from EIF5, 48S complex
- eIF4A subunits complex is a complex of EIF5, 48S complex
- 40S:Met-tRNAi:mRNA is a complex of EIF5, 48S complex
- EIF4E is released or formed from EIF5, 48S complex
- EIF1AX is released or formed from EIF5, 48S complex
- EIF4H is released or formed from EIF5, 48S complex
- eIF3 subunits complex is a complex of EIF5, 48S complex
- UniProt:P23588 EIF4B subunit 2 118 2-118 is released or formed from EIF5, 48S complex
- eIF2:GDP is a complex of EIF5, 48S complex
- 80S:Met-tRNAi:mRNA:eIF5B:GTP is a complex of 60S ribosomal complex, 40S:Met-tRNAi:mRNA, eIF5B:GTP
- phosphate is released or formed from 80S:Met-tRNAi:mRNA:eIF5B:GTP, EIF5, 48S complex
- eIF5B:GDP is a complex of 80S:Met-tRNAi:mRNA:eIF5B:GTP
- 80S:Met-tRNAi:mRNA is a complex of 80S:Met-tRNAi:mRNA:eIF5B:GTP

Genes (6): EIF1AX, EIF4B, EIF4E, EIF4G1, EIF4H, EIF5

Pathway: GTP hydrolysis and joining of the 60S ribosomal subunit